Drug: Drotaverine (INN)
KEGG drug D07088
Also called: Drotin (TN)

[Properties]
Formula: C24H31NO4
Exact mass: 397.2253
Mol weight: 397.51

[Efficacy]
Antispasmodic, Phosphodiesterase IV inhibitor

[Targets]
PDE4

[Pathways of the targets]
cAMP signaling pathway (hsa04024)

[Classification]
Anatomical Therapeutic Chemical (ATC) classification > A ALIMENTARY TRACT AND METABOLISM > A03 DRUGS FOR FUNCTIONAL GASTROINTESTINAL DISORDERS > A03A DRUGS FOR FUNCTIONAL GASTROINTESTINAL DISORDERS > A03AD Papaverine and derivatives > A03AD02 Drotaverine
Target-based classification of drugs > Enzymes > Hydrolases (EC3) > Phosphodiesterases > PDE4

[Comment]
Papaverine derivative
ATC code: A03AD02
Chemical structure group: DG00044

[Cross-references]
CAS: 14009-24-6
PubChem: 51091430
LigandBox: D07088
NIKKAJI: J9.603B
